Reaction: Reduced glutathione + 4-Hydroxy-2-nonenal <-> 4-Hydroxynonenal glutathione conjugate (SABIO-RK)

Caenorhabditis elegans: glutathione transferase (EC 2.5.1.18), gst-10 (Q9N4X8). Source: Lifespan and stress resistance of Caenorhabditis elegans are increased by expression of glutathione transferases capable of metabolizing the lipid peroxidation product 4-hydroxynonenal (PMID 16164425).
  Reduced glutathione + 4-Hydroxy-2-nonenal => 4-Hydroxynonenal glutathione conjugate; rate law Michaelis-Menten; recombinant; pH 6.5, 30 °C; kcat/Km(4-Hydroxy-2-nonenal) 1.7e+05 M^-1 s^-1, Km(4-Hydroxy-2-nonenal) 5e-05 ± 4e-06 M, concentration(Reduced glutathione) 0.0005 M, specific enz. activity 0.0001217 ± 8.333e-06 mol s^-1 g^-1, Vmax 0.0001717 ± 5e-06 mol s^-1 g^-1
Mus musculus: glutathione transferase (EC 2.5.1.18), Gsta4 (P24472). Source: Lifespan and stress resistance of Caenorhabditis elegans are increased by expression of glutathione transferases capable of metabolizing the lipid peroxidation product 4-hydroxynonenal (PMID 16164425).
  Reduced glutathione + 4-Hydroxy-2-nonenal => 4-Hydroxynonenal glutathione conjugate; rate law Michaelis-Menten; recombinant; pH 6.5, 30 °C; Km(4-Hydroxy-2-nonenal) 7e-05 ± 1e-05 M, kcat/Km(4-Hydroxy-2-nonenal) 5.1e+06 M^-1 s^-1, specific enz. activity 0.004333 ± 0.0002667 mol s^-1 g^-1, Vmax 0.007117 ± 0.0004 mol s^-1 g^-1, concentration(Reduced glutathione) 0.0005 M